Arhgef6 (MGI:MGI:1920591)
Organism: Mus musculus
Type: Gene Ontology causal activity model

Other statements:
- Arhgef6 (located in cell-cell junction) [PMID 23793062]